CPD-12091 (cpd23231) in ModelSEED biochemistry

formula C28H40N5O10PR2S3, charge 0; SMILES *[NH2+][C@@H](COP(=O)([O-])OCC(C)(C)[C@@H](O)C(=O)NCCC(=O)NCCSC(=O)C1CSC(C2CSC(c3ccccc3O)=N2)N1C)C(*)=O

Synonyms: Pyochelinyl-PchF; pyochelinyl-[PchF non-ribosomal peptide synthase]

MetaCyc CPD-12091, Pyochelinyl-PchF

Formed in:
- S-Adenosyl-L-methionine + CPD-12090 <=> S-Adenosyl-homocysteine + H+ + CPD-12091 (rxn21414)
Consumed in:
- H2O + CPD-12091 <=> H+ + Pyochelin + PchF (rxn21415)